ARHGAP15: pathway-derived functional interactions
Reactome functional interaction network. Organism: Homo sapiens.

ARHGAP15 acts on [catalysis] RAC1, RAC3.